EC 2.3.1.65: bile acid-CoA:amino acid N-acyltransferase (BRENDA) (part 2 of 2)

Protein in Canis lupus familiaris: studied in [Czuba 1981]
Natural substrates and products in Canis lupus familiaris: choloyl-CoA + taurine -> CoA + taurocholate (conjugation of the CoA adducts of bile acids with taurine) [Czuba 1981]
Substrates and products in Canis lupus familiaris: choloyl-CoA + taurine -> CoA + taurocholate (synthesizes only taurine but no gylcine conjugates) [Czuba 1981]; not: choloyl-CoA + glycine [Czuba 1981]
Specific activity in Canis lupus familiaris: 0.0027 µmol/min/mg [Czuba 1981]
Localisation in Canis lupus familiaris: soluble [Czuba 1981]
Source tissue in Canis lupus familiaris: liver [Czuba 1981]
Molecular weight in Canis lupus familiaris: 45700 Da (gel filtration) [Czuba 1981]
Stability in Canis lupus familiaris: unstable enzyme [Czuba 1981]
Purification in Canis lupus familiaris: partial [Czuba 1981]

Protein in Felis catus / Loxodonta africana: studied in [Kirilenko 2019]
Natural substrates and products in Felis catus / Loxodonta africana: choloyl-CoA + glycine -> CoA + glycocholate [Kirilenko 2019]
Names used in Felis catus / Loxodonta africana: BAAT [Kirilenko 2019]; BAATP1 [Kirilenko 2019]; bile acid coenzyme A: amino acid N-acyltransferase [Kirilenko 2019]

Protein in Sus scrofa: studied in [Fang 2018]
Source tissue in Sus scrofa: liver [Fang 2018]
Names used in Sus scrofa: BAAT [Fang 2018]; bile acid-CoA:amino acid N acyltransferase [Fang 2018]

Protein in Gallus gallus: studied in [Poley 1964]
Molecular weight in Gallus gallus: 63000 65000 [Poley 1964]

References:
[Czuba 1981] Czuba, B.; Vessey, D.A. Identification of a unique mammalian species of cholyl-CoA: amino acid N-acyltransferase (1981), Biochim. Biophys. Acta, 665, 612-614.
[Poley 1964] Poley, J.R.; Dower, J.C.; Owen, J.R.; Owen C.A.; Stickler, G.B. Bile acids in infants and children (1964), J. Lab. Clin. Med., 63, 838-846.
[Kirilenko 2019] Kirilenko, B.M.; Hagey, L.R.; Barnes, S.; Falany, C.N.; Hiller, M. Evolutionary analysis of bile acid-conjugating enzymes reveals a complex duplication and reciprocal loss history (2019), Genome Biol. Evol., 11, 3256-3268 .
[Fang 2018] Fang, W.; Zhang, L.; Meng, Q.; Wu, W.; Lee, Y.K.; Xie, J.; Zhang, H. Effects of dietary pectin on the profile and transport of intestinal bile acids in young pigs (2018), J. Anim. Sci., 96, 4743-4754 .